N-(2,6-Dimethylphenyl)-4-[[(diethylamino)acetyl]amino]benzamide
KEGG compound C10936
Also called: DEGA

Properties:
  Formula: C21H27N3O2
  Exact mass: 353.2103
  Mol weight: 353.46

Cross-references:
  CAS: 107634-14-0
  PubChem: 13119
  NIKKAJI: J228.045K
